# Kir4.1-alpha-1-syntrophin complex

Organism: Mus musculus
Source: CORUM
Cell line: whole brain lysate
Purification: coimmunoprecipitation; cross-linking studies
Reference: PMID 15102837

The results suggest that Kir4.1 is localized in glial cells by its association with the DGC through a PDZ domain-mediated interaction with alpha-syntrophin and suggest an important role for the DGC in central nervous system physiology.

Subunits (2):
- Snta1 (syntrophin, acidic 1): Alpha-1-syntrophin
- Kcnj10 (potassium inwardly-rectifying channel, subfamily J, member 10): ATP-sensitive inward rectifier potassium channel 10

Functions: cation transmembrane transporter activity; cation transport; ion channel activity; plasma membrane
